The One Electron Transmembrane Transfer Complex (HmcABCDEF) Family (TC 5.B.13)
============================================================

Transporter Classification Database family. Class 5: Transmembrane Electron Carriers; subclass 5.B: Transmembrane 1-electron transfer carriers. Superfamily: Iron-Sulfur Protein (ISP) Superfamily. 2 transport systems.

5.B.13.1.1  The transmembrane electron carrier system, HmcABCDEF (Pires et al. 2006). Probably transfers electrons from the periplasm to the cytoplasm; involved in H2 oxidation (periplasm) and sulfate reduction (cytoplasm). HmcA of 545 aas and 1 TMS; similar to proteins in TC#s 9.B.11 and 9.B.5. HmcB of 370 aas and 2 TMSs; similar to proteins in TC#s 5.A.3 and 5.B.12. HmcC of 388 aas; similar to proteins in TC# 5.A.3. HmcD of 47 aas and 1 TMS. TmcE of 226 aas and 5 or 6 TMSs; similar to proteins in TC#s 5.B.11 and 3.D.7, and possibly to proteins in 5.B.3. TmcF of 461 aas and 0 TMSs; similar to proteins in TC#s 5.B.11, 5.B.12 and 3.D.7.
  Example: HmcABCDEF of Desulfovibrio vulgaris
  Substrates: electron
  Proteins: hmcA (P24092) - High-molecular-weight cytochrome c - Nitratidesulfovibrio vulgaris (strain ATCC 29579 / DSM 644 / CCUG 34227 / NCIMB 8303 / VKM B-1760 / Hildenborough) (Desulfovibrio vulgaris) - 1 TMS - Periplasm; AAS95017 - AAS95017.1 hmc operon protein 2 - Desulfovibrio vulgaris str. Hildenborough - 2 TMS; YP_009757 - YP_009757.1 hmc operon protein 3 - Desulfovibrio vulgaris str. Hildenborough - 10 TMS; ABM29424 - ABM29424.1 hmc operon protein 4 - Desulfovibrio vulgaris DP4 - 1 TMS; ABM29425 - ABM29425.1 hmc operon protein 5 - Desulfovibrio vulgaris DP4 - 5 TMS; YP_009754 - YP_009754.1 hmc operon protein 6 - Desulfovibrio vulgaris str. Hildenborough
  Structures: 1GWS, 1H29, 2CVC

5.B.13.1.2  The HmcABCDEF transmembrane electron flow complex (Dörries et al. 2016).
  Example: HmcABCDEF of Desulfococcus multivorans HmcA, AOY57585, 543 aas and 1 TMS HmcB, AOY57586. 318 aas and 1 - 3 TMSs HmcC, AOY57587, 409 aas and 10 TMSs HmcD, AOY57588, 43 aas and 1 TMS HmcE, AOY57589, 229 aas and 5 TMSs HmcF, AOY57590, 464 aas, a cytoplasdmic iron-sulfur protein
  Proteins: AOY57585 - AOY57585.1 HmcA: high-molecular-weight cytochrome c (cytochrome CC3) - Desulfococcus multivorans - 1 TMS; AOY57586 - AOY57586.1 HmcB: HMC redox complex, transmembrane protein - Desulfococcus multivorans - 1 TMS; AOY57587 - AOY57587.1 HmcC: HMC redox complex, integral membrane protein - Desulfococcus multivorans - 10 TMS; AOY57588 - AOY57588.1 HmcD: HMC redox complex, integral membrane protein - Desulfococcus multivorans - 1 TMS; AOY57589 - AOY57589.1 HmcE: HMC redox complex, integral membrane protein - Desulfococcus multivorans - 5 TMS; AOY57590 - AOY57590.1 HmcF: HMC redox complex, cytoplasmic iron-sulfur protein - Desulfococcus multivorans